# Transient receptor potential cation channel

Organism: Homo sapiens

## Regulation
Cyclic GMP activates (+) Transient receptor potential cation channel
cAMP activates (+) Transient receptor potential cation channel

## Subunits
Short transient receptor potential channel 3 (TRPC3, UniProt Q13507). Thought to form a receptor-activated non-selective calcium permeant cation channel. Probably is operated by a phosphatidylinositol second messenger system activated by receptor tyrosine kinases or G-protein coupled receptors. Activated by diacylglycerol (DAG) in a membrane-delimited fashion, independently of protein kinase C, and by inositol-1,4,5- triphosphate receptors (ITPR) with bound IP3. May also be activated by internal calcium store depletion
Short transient receptor potential channel 4 (TRPC4, UniProt Q9UBN4). Form a receptor-activated non-selective calcium permeant cation channel. Acts as a cell-cell contact-dependent endothelial calcium entry channel. Probably operated by a phosphatidylinositol second messenger system activated by receptor tyrosine kinases or G-protein coupled receptors. Mediates cation entry, with an enhanced permeability to barium over calcium. May also be activated by intracellular calcium store depletion
Short transient receptor potential channel 7 (TRPC7, UniProt Q9HCX4). Thought to form a receptor-activated non-selective calcium permeant cation channel. Probably is operated by a phosphatidylinositol second messenger system activated by receptor tyrosine kinases or G-protein coupled receptors. Activated by diacylglycerol (DAG). May also be activated by intracellular calcium store depletion
Transient receptor potential cation channel subfamily V member 4 (TRPV4, UniProt Q9HBA0). Non-selective calcium permeant cation channel probably involved in osmotic sensitivity and mechanosensitivity. Activation by exposure to hypotonicity within the physiological range exhibits an outward rectification. Also activated by low pH, citrate and phorbol esters. Increase of intracellular Ca(2+) potentiates currents. Channel activity seems to be regulated by a calmodulin-dependent mechanism with a negative feedback mechanism. Promotes cell-cell junction formation in skin keratinocytes and plays an important role in the formation and/or maintenance of functional intercellular barriers. Acts as a regulator of intracellular Ca(2+) in synoviocytes. Plays an obligatory role as a molecular component in the nonselective cation channel activation induced by 4-alpha-phorbol 12,13-didecanoate and hypotonic stimulation in synoviocytes and also regulates production of IL-8